Compound: Heptaprenylglyceryl phosphate
KEGG compound C22340

[Properties]
- Formula: C38H65O6P
- Exact mass: 648.4519
- Mol weight: 648.89

[Reactions]
- sn-Glycerol 1-phosphate + all-trans-Heptaprenyl diphosphate <=> Heptaprenylglyceryl phosphate + Diphosphate (R12699, EC 2.5.1.-)
- Heptaprenylglyceryl phosphate + H2O <=> Heptaprenylglycerol + Orthophosphate (R12700)

[Pathways]
- Glycerophospholipid metabolism (map00564)
- Biosynthesis of secondary metabolites (map01110)

[Cross-references]
- PubChem: 497619700
